Organism: Herbaspirillum seropedicae

Member: 3-demethoxyubiquinol 3-hydroxylase, gene coq7, UniProt A2RPN0, EC 1.14.99.60
  a 5-methoxy-2-methyl-3-(all-trans-polyprenyl)benzene-1,4-diol + AH2 + O2 = a 3-demethylubiquinol + A + H2O [RHEA:50908]
  Cofactors: Fe cation
  Location: Cell membrane; Peripheral membrane protein
  Function: Catalyzes the hydroxylation of 2-nonaprenyl-3-methyl-6-methoxy-1,4-benzoquinol during ubiquinone biosynthesis.
  Evidence for the pathway: by sequence model

Pathway: ubiquinone biosynthesis (cofactor biosynthesis) in Herbaspirillum seropedicae.
